SynGO synapse annotation of Drd3
Organism: Rattus norvegicus
Type: Gene Ontology causal activity model
Rationale: Fig.1: "Activation of dopamine D3 receptors reduced GABAA receptor-mediated current in nucleus accumbens" - "As shown in Figure 1D-F, bath application of PD128907 (10 μm) caused a strong reduction of the amplitude and frequency of mIPSC, which were stable throughout the recording period when no agonist was applied." Fig.2: "The dynamin inhibitory peptide blocked the D3 effect on GABAA receptors" - "As shown in Figure 2, D and E, PD128907 was without effect on mIPSC amplitude in the cell dialyzed with the p4 peptide, whereas inclusion of a scrambled control peptide failed to block the PD128907 reduction of mIPSC amplitude." Fig.4: "PKA was specifically involved in the D3 regulation of GABAAR current" - Note: DRD3 is known to signal through PKA. Fig.5: "PKA phosphorylation-dependent endocytosis of GABAAR β subunit was involved in the D3 modulation of postsynaptic GABAA receptors" Fig.6: "Activation of NAc D3 receptors increased GABAAR internalization and reduced the GABAAR surface expression in a dynamin- and PKA-dependent manner." - Fig.7: "D3 receptor activation increases NAc neuron excitability through a mechanism involving GABAA receptors". Experimental description: " Sprague Dawley rats (3-5 weeks old) were anesthetized..."
Gene products: Drd3

Annotated activities:
1. activity of Drd3 [cell fractionation, cell-based assay, patch-clamp recording, pharmacological assay, qualitative western immunoblotting, wide-field fluorescence microscopy: PMID 16510729]
   part of: regulation of postsynaptic neurotransmitter receptor internalization (occurs in GABA-ergic synapse (part of striatum)) [PMID 16510729]